A biochemical reaction

## Equation
L-Prolyl-[pcp] + 2 Electron-transferring flavoprotein <=> Pyrrole-2-carbonyl-[pcp] + 2 Reduced electron-transferring flavoprotein

## Compounds
* Electron-transferring flavoprotein (C04253)
* Reduced electron-transferring flavoprotein (C04570)
* L-Prolyl-[pcp] (C12470, C5H8NOSR)
* Pyrrole-2-carbonyl-[pcp] (C12483, C5H4NOSR)

## Substrate-product pairs
* L-Prolyl-[pcp] / Pyrrole-2-carbonyl-[pcp] (RC03357)

## Pathways
* Prodigiosin biosynthesis (map00333)
* Novobiocin biosynthesis (map00401)
* Metabolic pathways (map01100)
* Biosynthesis of secondary metabolites (map01110)

## Modules
* Prodigiosin biosynthesis, L-proline => prodigiosin (M00837)
* Undecylprodigiosin biosynthesis, L-proline => undecylprodigiosin (M00838)

This reaction is L-prolyl-[peptidyl-carrier protein]:electron-transfer flavoprotein oxidoreductase.
KEGG reaction R06747

## Enzymes
* L-prolyl-[peptidyl-carrier protein] dehydrogenase (EC 1.3.8.14)

## Orthologs
* L-prolyl-[peptidyl-carrier protein] dehydrogenase (cloN3, couN3, K12721)
* L-prolyl-PCP dehydrogenase (pigA, redW, K21782)

## Cross-references
* RHEA: 55155
